Olfr643 (MGI:MGI:3030477)
Organism: Mus musculus
Type: Gene Ontology causal activity model

Annotated activities:
- Or51a42 acts causally upstream of or within sensory perception of smell [PMID 14611657]
- Or51a42 acts causally upstream of or within G protein-coupled receptor signaling pathway [PMID 14611657]
- Or51a42 has olfactory receptor activity [PMID 14611657]
Other statements:
- Or51a42 (located in membrane) [PMID 14611657]